MNXR170471: reaction in the MetaNetX namespace

Reaction: hexadecanoyl-CoA + 13-cis-retinol = CoA + 13-cis-retinyl hexadecanoate
Mass and charge balanced.
Compounds:
- hexadecanoyl-CoA (MNXM1106160; chebi:57379), C37H62N7O17P3S, charge -4, SMILES CCCCCCCCCCCCCCCC(=O)SCCNC(=O)CCNC(=O)[C@H](O)C(C)(C)COP(=O)([O-])OP(=O)([O-])OC[C@H]1O[C@@H](N2C=NC3=C2N=CN=C3N)[C@H](O)[C@@H]1OP(=O)([O-])[O-]
- 13-cis-retinol (MNXM1363774; chebi:45479), C20H30O, charge 0, SMILES CC1=C(/C=C/C(C)=C/C=C/C(C)=C\CO)C(C)(C)CCC1
- CoA (MNXM727276; chebi:57287), C21H32N7O16P3S, charge -4, SMILES CC(C)(COP(=O)([O-])OP(=O)([O-])OC[C@H]1O[C@@H](N2C=NC3=C2N=CN=C3N)[C@H](O)[C@@H]1OP(=O)([O-])[O-])[C@@H](O)C(=O)NCCC(=O)NCCS
- 13-cis-retinyl hexadecanoate (MNXM745608; chebi:138722), C36H60O2, charge 0, SMILES CCCCCCCCCCCCCCCC(=O)OC/C=C(C)\C=C\C=C(C)\C=C\C1=C(C)CCCC1(C)C

The same reaction in each source database:
- Rhea 55296: 13-cis-retinol + hexadecanoyl-CoA = 13-cis-retinyl hexadecanoate + CoA
